goldenrod extract
Mus musculus, Comparative Toxicogenomics Database, MeSH C000713828

Effects on cell and tissue processes:
- goldenrod extract results in increased negative regulation of fat cell differentiation, in 3T3-L1 Cells (PMID 26901177)
